SERPINF1
Type: protein
Organism: Homo sapiens
Identifier: P36955
Protein name: Pigment epithelium-derived factor

Curated causal relations that act on it:
1. MITF (Microphthalmia-associated transcription factor) increases the expression of SERPINF1 by transcriptional regulation (indirect).
  Evidence (PMID 22115973; Homo sapiens, retinal pigment epithelium): Here we show that the basic-helix-loop-helix-leucine zipper microphthalmia-associated transcription factor (MITF), which plays central roles in the development and function of a variety of cell types including RPE cells, upregulates the expression of a multifunctional factor PEDF in RPE cells.
2. PARP1 (Poly [ADP-ribose] polymerase 1) represses the expression of SERPINF1 by transcriptional regulation (indirect).
  Evidence (PMID 18312852; Homo sapiens, HUVEC cell): Upregulation of PEDF expression by PARP inhibition contributes to the decrease in hyperglycemia-induced apoptosis in HUVECs.